Reaction class: N1a-N1c:*+*-C1a+C1a:C1b-C1b
KEGG reaction class RC03038 (atom-type changes at the reaction centre, the different atoms and the matched atoms)

Substrate-product pairs
Glycine / N,N-Dimethylglycine
Protein lysine / Protein N6,N6-dimethyl-L-lysine
Psilocybin / Norbaeocystin
Gramine / 3-(Aminomethyl)indole

Reactions
Protein N6,N6-dimethyl-L-lysine + 2 2-Oxoglutarate + 2 Oxygen <=> Protein lysine + 2 Succinate + 2 Formaldehyde + 2 CO2 (R10056)
2 S-Adenosyl-L-methionine + Glycine <=> 2 S-Adenosyl-L-homocysteine + N,N-Dimethylglycine (R10060)
2 S-Adenosyl-L-methionine + 3-(Aminomethyl)indole <=> 2 S-Adenosyl-L-homocysteine + Gramine (R11697)
2 S-Adenosyl-L-methionine + Norbaeocystin <=> 2 S-Adenosyl-L-homocysteine + Psilocybin (R11934)
Protein N6,N6-dimethyl-L-lysine + 2 Acceptor + 2 H2O <=> Protein lysine + 2 Formaldehyde + 2 Reduced acceptor (R12462)

Pathways
Glycine, serine and threonine metabolism (rn00260)
Metabolic pathways (rn01100)

Orthologs
F-box and leucine-rich repeat protein 10/11 [EC:1.14.11.27] (K10276)
glycine/sarcosine N-methyltransferase [EC:2.1.1.156] (K18896)
3-aminomethylindole N-methyltransferase [EC:2.1.1.340] (K21937)
psilocybin synthase [EC:2.1.1.345] (K22436)
glycine/sarcosine/dimethylglycine N-methyltransferase [EC:2.1.1.156 2.1.1.157] (K24071)
